MNXR195786: S-adenosyl-L-methionine:(RS)-norcoclaurine 6-O-methyltransferase

Reaction: S-adenosyl-L-homocysteine + H(+) + (S)-6-O-methylnorlaudanosoline = S-adenosyl-L-methionine + norlaudanosoline
Mass and charge balanced.
Compounds:
- S-adenosyl-L-homocysteine (MNXM1102167; chebi:57856), C14H20N6O5S, charge 0, SMILES NC1=NC=NC2=C1N=CN2[C@@H]1O[C@H](CSCC[C@H]([NH3+])C(=O)[O-])[C@@H](O)[C@H]1O
- H(+) (MNXM1; mnx:PROTON), H, charge 1, SMILES [H+]
- (S)-6-O-methylnorlaudanosoline (MNXM2340; chebi:27460), C17H19NO4, charge 0, SMILES COC1=C(O)C=C2C(=C1)CCN[C@H]2CC1=CC(O)=C(O)C=C1
- S-adenosyl-L-methionine (MNXM1363767; chebi:59789), C15H23N6O5S, charge 1, SMILES C[S+](CC[C@H]([NH3+])C(=O)[O-])C[C@H]1O[C@@H](N2C=NC3=C2N=CN=C3N)[C@H](O)[C@@H]1O
- norlaudanosoline (MNXM1364804; chebi:28770), C16H17NO4, charge 0, SMILES OC1=C(O)C=C(CC2NCCC3=CC(O)=C(O)C=C32)C=C1
EC numbers: 2.1.1.128 ((RS)-norcoclaurine 6-O-methyltransferase)

The same reaction in each source database:
- KEGG R04715 (S-adenosyl-L-methionine:(RS)-norcoclaurine 6-O-methyltransferase): S-Adenosyl-L-methionine + Tetrahydropapaveroline <=> S-Adenosyl-L-homocysteine + 6-O-Methylnorlaudanosoline + H+
- ModelSEED rxn03228 (S-Adenosyl-L-methionine:(RS)-norcoclaurine 6-O-methyltransferase; R04715): S-Adenosyl-L-methionine + Norlaudanosoline = S-Adenosyl-homocysteine + H+ + 6-O-Methylnorlaudanosoline
